# References for The Bacterial/Archaeal Nanocompartment Encapsulin Shell Protein1 (BANC-SP1) Family (TC 1.S.6)

Giessen, T.W. (2022). Encapsulins. Annu. Rev. Biochem. 91: 353-380.
Sutter, M., D. Boehringer, S. Gutmann, S. Günther, D. Prangishvili, M.J. Loessner, K.O. Stetter, E. Weber-Ban, and N. Ban. (2008). Structural basis of enzyme encapsulation into a bacterial nanocompartment. Nat Struct Mol Biol 15: 939-947.
Williams, E.M., S.M. Jung, J.L. Coffman, and S. Lutz. (2018). Pore Engineering for Enhanced Mass Transport in Encapsulin Nanocompartments. ACS Synth Biol 7: 2514-2517.
Xiong, X., C. Sun, F.S. Vago, T. Klose, J. Zhu, and W. Jiang. (2020). Cryo-EM Structure of Heterologous Protein Complex Loaded Encapsulin Capsid. Biomolecules 10:.